Organism: Homo sapiens
Source: UniProt family, family

Members (7):
1. CHST10, CHST11, CHST12, CHST13, CHST14, CHST8, CHST9

Category: Sulfotransferase 2